Organism: Arabidopsis thaliana
Source: PlantGSEA

Genes (385):
AAE3, AAH, AAP1, ABCA1, ABCC14, ABCG5, ABF3, ACA8, ACO2, ACT7, AGO10, AGT3, AHP4, ALDH5F1, AOR, APC10, APL2, ARF18, ASHH1, AT1G01170, AT1G01710, AT1G02475, AT1G04540, AT1G06640, AT1G08040,
AT1G09500, AT1G10020, AT1G10990, AT1G12120, AT1G12310, AT1G13930, AT1G14580, AT1G16640, AT1G16700, AT1G18060, AT1G19450, AT1G21065, AT1G27385, AT1G29270, AT1G30070, AT1G30880, AT1G33640, AT1G47400, AT1G47970, AT1G48120, AT1G48750, AT1G53380, AT1G55690, AT1G57700, AT1G61100,
AT1G62330, AT1G63220, AT1G64500, AT1G65370, AT1G65900, AT1G68140, AT1G68470, AT1G72500, AT1G74320, AT1G76170, AT1G78150, AT1G79010, AT2G04039, AT2G04650, AT2G15880, AT2G16890, AT2G16940, AT2G17500, AT2G18890, AT2G22370, AT2G22900, AT2G23110, AT2G25910, AT2G32580, AT2G37240,
AT2G37870, AT2G37975, AT2G38010, AT2G38820, AT2G39850, AT2G41120, AT2G41330, AT2G41620, AT2G42960, AT2G43200, AT2G43620, AT2G44130, AT2G46690, AT2G47440, AT3G01210, AT3G04470, AT3G07550, AT3G09540, AT3G09980, AT3G10030, AT3G10190, AT3G11620, AT3G12050, AT3G12320, AT3G13440,
AT3G14510, AT3G15610, AT3G16660, AT3G16670, AT3G18280, AT3G18640, AT3G19540, AT3G19620, AT3G19680, AT3G20870, AT3G22710, AT3G28220, AT3G29240, AT3G45090, AT3G45160, AT3G47010, AT3G47510, AT3G48420, AT3G49160, AT3G52640, AT3G53400, AT3G53980, AT3G55920, AT3G56590, AT3G57070,
AT3G61160, AT3G62040, AT4G00670, AT4G00895, AT4G01410, AT4G14020, AT4G14420, AT4G17080, AT4G17150, AT4G18280, AT4G19430, AT4G21170, AT4G21880, AT4G23490, AT4G23670, AT4G23680, AT4G23730, AT4G24700, AT4G25780, AT4G26460, AT4G27840, AT4G28480, AT4G30450, AT4G30460, AT4G30490,
AT4G30650, AT4G31140, AT4G32240, AT4G32620, AT4G33550, AT4G34450, AT4G35240, AT4G39900, AT5G01020, AT5G02180, AT5G03140, AT5G05960, AT5G07340, AT5G08060, AT5G09890, AT5G11550, AT5G11720, AT5G14090, AT5G14240, AT5G14370, AT5G16210, AT5G17440, AT5G18840, AT5G20790, AT5G22620,
AT5G39410, AT5G39570, AT5G41460, AT5G43460, AT5G44660, AT5G45540, AT5G45630, AT5G46020, AT5G48490, AT5G50350, AT5G51570, AT5G51770, AT5G53140, AT5G55010, AT5G55570, AT5G57345, AT5G58110, AT5G60570, AT5G60980, AT5G61510, AT5G61570, AT5G61670, AT5G65990, ATB BETA, ATR1,
ATRBP45C, AtRZ-1c, ATS9, ATSBT5.2, AUL1, BAM7, BEE3, BGLU18, BGLU25, BOB1, BZS1, C/VIF1, CAC3, CAM1, Cand1, CAT2, CBF2, CCH, CEP3, CKA2, CLE41, CML11, COAD, COBL1, COL2,
COL4, COR15B, COR413-PM1, CORI3, CW14, CYP707A2, DEK1, DER1, DGK3, DIN10, DREB1A, DWF1, EGY3, ENH1, EPF2, ESP3, EXL5, EXO84B, EXPA18, FADA, FAH1, FATB, Fes1A, FLA18, FLP,
FOLB1, FOLK, FOLT1, FSD1, G6PD2, GA2, GAPC1, GASA3, GASA6, GBF2, GC5, GLDP1, GolS6, GP ALPHA 1, GPAT4, GPX7, GRH1, GT18, GT72B1, GTE2, GTE7, HA8, HIT1, HMGA, Hop2,
HOS1, HSC70-1, HSFA7A, HTA9, HXK1, IAA1, IAA18, IAA29, IAR4, IPP2, IQD18, IQD19, iqd32, IRX9-L, J3, JAL23, JR1, KINESIN-13A, LFR, LGT9, LOG1, LOX2, LPP3, LSF2, LTP3,
LTP4, MAF1, MEE3, MEE31, MEE34, MGD2, MGP1, MIPS1, MLP28, MNS1, MSRB5, MST1, MVP1, MYBL2, NAPRT1, ndhJ, NIA1, NTMC2T2.1, NUDT20, NUDT24, OBP3, OEP16-1, PAB2, PC-MYB1, PFK7,
PGK, PGM, PGM3, PHS1, PLA2-ALPHA, PnsB4, PRA1.B1, PRA8, psaI, psbA, PUP3, PUT4, RAB6A, RABA2c, RANBP1, RAV1, RD21B, RGTA1, rpl32, RS2Z32, SAC3A, SAM1, SCL30, SEOa, SERAT2;1,
SFC, SHD, SHM1, SHR, SHY2, SIP2, SLY1, SMO1-1, SMT1, SMT2, SNG1, SPS2, SQN, SR34, STE1, STH, SYP23, THIC, Tic22-III, TMT2, TPS10, TRFL9, TRY, Tudor2, U2AF35B,
UBP12, UGP2, UGT73B1, UPM1, UTR3, VIP4, VPS41, WOX13, XT2, ZIF1

Gene set: JUENGER_KAS-1/TSU-1_DROUGHT_DIFF
Diff-Excel file containing genes identified as differentially expressed at a FDR of 5% either constitutively between Kas-1 and Tsu-1 response to the drought treatment . (Table S3 PubmedID:20302603)
Collection: Literature
